HORVATH_HYBRIDIZED_CDNAS_SHOOT-APICE_UP
Arabidopsis thaliana, PlantGSEA

Upregulated Genes that hybridized preferentially to labeled cDNAs derived from  shoot apices from the designated species (Table1 PubmedID:12662315)

Expressed sequence tags (EST)-based microarrays are powerful tools for gene discovery and signal transduction studies in a small number of well-characterized species. To explore the usefulness of this technique for poorly characterized species, we have hybridized the 11,522-element Arabidopsis microarrays with labeled cDNAs from mature leaf and shoot apices from several different species. Expression of 23 to 47% of the genes on the array was detected, demonstrating that a large number of genes from distantly related species can be surveyed on Arabidopsis arrays. Differential expression of genes with known functions was indicative of the physiological state of the tissues tested. Genes involved in cell division, stress responses, and development were conserved and expressed preferentially in growing shoots

Authors: Liming Lai and Xijin Ge
Collection: Literature

Genes (12):
AT1G70600, AT2G18850, AT5G10390, AT5G65360, RBK1, RBL15, RNR1, RPL10B, SPPL2, TUA4, TUB5, TUB8
